EC 6.2.1.42: 3-oxocholest-4-en-26-oate-CoA ligase (BRENDA)
Reaction: ATP + (25S)-3-oxocholest-4-en-26-oate + CoA = AMP + diphosphate + (25S)-3-oxocholest-4-en-26-oyl-CoA
Class: Ligases > Forming carbon-sulfur bonds > Acid-thiol ligases
Synonyms: fadD19
MetaCyc pathways: cholesterol degradation to androstenedione I (cholesterol oxidase); cholesterol degradation to androstenedione II (cholesterol dehydrogenase); cholesterol degradation to androstenedione III (anaerobic)

Protein:
- Rhodococcus rhodochrous, Rhodococcus rhodochrous DSM 43269, Mycobacterium tuberculosis, Mycobacterium tuberculosis H37Rv [Wilbrink 2011, Casabon 2014]
- I7FZL8; Mycolicibacterium smegmatis, Mycolicibacterium smegmatis mc2155 [Wronska 2016]

Natural substrates and products:
- ATP + (25S)-3-oxocholest-4-en-26-oate + CoA -> AMP + diphosphate + (25S)-3-oxocholest-4-en-26-oyl-CoA; Mycolicibacterium smegmatis, Mycolicibacterium smegmatis mc2155 [Wronska 2016]
- ATP + 3-oxocholest-4-en-26-oate + CoA -> AMP + diphosphate + 3-oxocholest-4-en-26-oyl-CoA; Rhodococcus rhodochrous, Rhodococcus rhodochrous DSM 43269, Mycobacterium tuberculosis, Mycobacterium tuberculosis H37Rv [Wilbrink 2011, Casabon 2014]

Substrates and products:
- no activity with cholate, chenodeoxycholate, 3-oxo-23,24-bisnorchol-4-en-22-oic acid, 3-hydroxy-9-oxo-9,10-seco-23,24-bisnorchola-1,3,5(10)-trien-22-oate, 1beta(2'-propanoate)-3aalpha-H-4alpha(3'-propanoate)-7abeta-methylhexahydro-5-indanone, and 3aalpha-H-4alpha(3'-propanoate)-7abeta-methylhexahydro-1,5-indanedione; Mycobacterium tuberculosis, Mycobacterium tuberculosis H37Rv [Casabon 2014]
- ATP + 3-hydroxy-5-cholesten-26-oate -> ?; Mycobacterium tuberculosis, Mycobacterium tuberculosis H37Rv [Casabon 2014]
- ATP + 5-cholenic acid-3beta-ol -> ?; Rhodococcus rhodochrous, Rhodococcus rhodochrous DSM 43269 [Wilbrink 2011]
- ATP + 5-cholestene-26-oic acid-3beta-ol -> ?; Rhodococcus rhodochrous, Rhodococcus rhodochrous DSM 43269 [Wilbrink 2011]

Cofactors:
- ATP; Mycolicibacterium smegmatis [Wronska 2016]

Metals and ions:
- Mg2+ (required); Mycolicibacterium smegmatis [Wronska 2016]

kcat/KM:
- 33 mM-1 s-1 for 3-oxocholest-4-en-26-oate (at pH 7.3 and 22°C); Mycobacterium tuberculosis [Casabon 2014]

Function:
- malfunction (deletion of fadD19 completely blocks side chain degradation of C-24 branched sterols but not that of cholesterol); Rhodococcus rhodochrous [Wilbrink 2011]
- metabolism (the enzyme essential for degradation of C-24 branched sterol side chains); Rhodococcus rhodochrous [Wilbrink 2011]
- metabolism (the enzyme plays an essential role in C-24 branched side chain sterol degradation, overview); Mycolicibacterium smegmatis [Wronska 2016]
- physiological function (the enzyme encoded by gene fadD19 plays a role in the degradation process of the side chain of cholesterol and beta-sitosterol, but is not essential for viability. FadD19 is required in the initial step of the biodegradation of C-24 branched sterol side chains in Mycobacterium smegmatis mc2155, like beta-sitosterol, but not those carrying a straight chain, like cholesterol. The enzyme has an essential role of FadD19 in the early step of beta-sitosterol degradation); Mycolicibacterium smegmatis [Wronska 2016]

Variants:
- construction of complemented mutant carrying an intact fadD19 under control of its natural putative promoter (Mycobacterium smegmatis DELTAfadD19; attB::PfadD19fadD19). The complemented strain, but not the DELTAfadD19 mutant, is able to degrade beta-sitosterol with kinetics similar to that of wild-type; Mycolicibacterium smegmatis [Wronska 2016]

Cloning:
- expressed in Escherichia coli BL21(DE3) cells; Rhodococcus rhodochrous [Wilbrink 2011]
- expressed in Escherichia coli Rosetta 2(DE3)/pLysS cells; Mycobacterium tuberculosis [Casabon 2014]
- gene fadD19, DNA and amino acid sequence determination and analysis, chromosomal localization, expression analysis; Mycolicibacterium smegmatis [Wronska 2016]

Purification:
- Ni-Sepharose column chromatography; Mycobacterium tuberculosis [Casabon 2014]

Names used:
- fadD19; Rhodococcus rhodochrous, Mycobacterium tuberculosis, Mycolicibacterium smegmatis [Wilbrink 2011, Casabon 2014, Wronska 2016]
- steroid-CoA ligase; Mycolicibacterium smegmatis [Wronska 2016]

References:
[Wilbrink 2011] Wilbrink, M.H.; Petrusma, M.; Dijkhuizen, L.; van der Geize, R. FadD19 of Rhodococcus rhodochrous DSM43269, a steroid-coenzyme A ligase essential for degradation of C-24 branched sterol side chains (2011), Appl. Environ. Microbiol., 77, 4455-4464.
[Casabon 2014] Casabon, I.; Swain, K.; Crowe, A.M.; Eltis, L.D.; Mohn, W.W. Actinobacterial acyl coenzyme A synthetases involved in steroid side-chain catabolism (2014), J. Bacteriol., 196, 579-587.
[Wronska 2016] Wronska, N.; Brzostek, A.; Szewczyk, R.; Sobon, A.; Dziadek, J.; Lisowska, K. The role of fadD19 and echA19 in sterol side chain degradation by mycobacterium smegmatis (2016), Molecules, 21, 598-611 .